microRNA: mmu-miR-380-3p
Species: Mus musculus
Database: miRTarBase
Content: experimentally tested microRNA to target interactions; genes are those of the organism named

Weak evidence from HITS-CLIP, PMID 21258322 (10):
2310030G06Rik, Acat1, Anapc16, Crx, Exosc1, Idi2, Ifngr2, Ints6, Sema6a, Zfp780b

Weak evidence from HITS-CLIP, PMID 23142080 (4):
- Exoc8 (exocyst complex component 8)
- Notch1 (notch 1)
- Serinc1 (serine incorporator 1)
- Snx16 (sorting nexin 16)

Weak evidence from HITS-CLIP, PMID 23597149 (2):
- Adgra1 (adhesion G protein-coupled receptor A1)
- Rimoc1 (RAB7A interacting MON1-CCZ1 complex subunit 1)

Weak evidence from HITS-CLIP, PMID 25083871 (9):
Creb1, Dcp2, Fkbp9, Lcorl, Mob3c, Rabepk, Tnfaip1, Tspan13, Zbtb42
